Organism: Mesorhizobium japonicum (strain LMG 29417 / CECT 9101 / MAFF 303099) (Mesorhizobium loti (strain MAFF 303099))

Member: N-acetylmuramic acid 6-phosphate etherase, gene murQ (mll7248), UniProt Q986Q8, EC 4.2.1.126
  N-acetyl-D-muramate 6-phosphate + H2O = N-acetyl-D-glucosamine 6-phosphate + (R)-lactate [RHEA:26410]
  Evidence for the pathway: by sequence model

Pathway: N-acetylmuramate degradation (amino-sugar metabolism) in Mesorhizobium japonicum (strain LMG 29417 / CECT 9101 / MAFF 303099) (Mesorhizobium loti (strain MAFF 303099)).
